Olfr1232 (MGI:MGI:3031066)
Organism: Mus musculus
Type: Gene Ontology causal activity model

Annotated activities:
- Or4c124 acts causally upstream of or within sensory perception of smell [sequence alignment: PMID 14611657]
- Or4c124 acts causally upstream of or within G protein-coupled receptor signaling pathway [sequence alignment: PMID 14611657]
- Or4c124 has olfactory receptor activity [sequence alignment: PMID 14611657]
Other statements:
- Or4c124 (located in membrane) [sequence alignment: PMID 14611657]